MIR637 (Homo sapiens): relations recorded in Comparative Toxicogenomics Database

MIR637 is affected by benzo[a]pyrene [PMID 27901495]; cisplatin [PMID 27392435]; hydrogen peroxide [PMID 26339600].